Kinetic measurements of one enzymatic reaction
Arabidopsis thaliana: With NAD(+) or NADP(+) as acceptor (EC 1.1.1), At2g29150 (Q9ZW03). Source: Substrate flexibility and reaction specificity of tropinone reductase-like short-chain dehydrogenases (PMID 24583623).
  - forward direction; recombinant; pH 5, 30 °C; kcat 0.56 ± 0.02 s^-1, kcat/Km(Citronellal) 7520 M^-1 s^-1, concentration(Citronellal) 1e-05 to 0.005 M, Km(Citronellal) 7.45e-05 ± 8.7e-06 M, concentration(NADPH) 0.0002 M
Arabidopsis thaliana: With NAD(+) or NADP(+) as acceptor (EC 1.1.1), SAG13 (Q9ZW18). Source: Substrate flexibility and reaction specificity of tropinone reductase-like short-chain dehydrogenases (PMID 24583623).
  - forward direction; recombinant; pH 5, 30 °C; concentration(Citronellal) 1e-05 to 0.005 M, kcat 0.47 ± 0.01 s^-1, Km(Citronellal) 0.0002641 ± 1.81e-05 M, kcat/Km(Citronellal) 1780 M^-1 s^-1, concentration(NADPH) 0.0002 M
Cochlearia officinalis: With NAD(+) or NADP(+) as acceptor (EC 1.1.1), TR (A7DY56). Source: Substrate flexibility and reaction specificity of tropinone reductase-like short-chain dehydrogenases (PMID 24583623).
  - forward direction; rate law Uncompetitive substrate inhibition; recombinant; pH 5, 30 °C; concentration(NADPH) 0.0002 M, concentration(Citronellal) 1e-05 to 0.005 M, kcat/Km(Citronellal) 2240 M^-1 s^-1, Km(Citronellal) 7.14e-05 M, kcat 0.16 s^-1

Reaction: H+ + NADPH + Citronellal <-> NADP+ + Citronellol (SABIO-RK)